EPN1
Organism: Homo sapiens
Identifier: Q9Y6I3
Protein name: Epsin-1

Regulation collected from pathway and interaction resources:
- EPS15 (Epidermal growth factor receptor substrate 15) activates EPN1 [BioGRID, CancerCellMap, DOMINO, HINT, HPRD, IntAct, Lit-BM-17, SPIKE, Wang; PMID 18375383, 10393179, 18200045, 15809337, 35044719, 9723620, 10791968, 16429130, 21115825]
- CDK1 (Cyclin-dependent kinase 1) inhibits (majority of sources) or activates EPN1 [HPRD, NetworKIN, PhosphoPoint, PhosphoSite, SIGNOR, Wang, dbPTM, iPTMnet, phosphoELM; PMID 10764745, 17570479]
- AP2A2+AP2B1+AP2M1+AP2S1 complex activates EPN1 [SIGNOR; PMID 15496985]
- EPS15L1 (Epidermal growth factor receptor substrate 15-like 1) activates EPN1 [HPRD, NetPath, Wang; PMID 9723620]
- PIK3R1 (Phosphatidylinositol 3-kinase regulatory subunit alpha) acts on EPN1 [Cellinker; PMID 24113870]
- Signalling regulators without a cited paper, each activates EPN1: CBL, EGF, PPP3CA, PPP3CB, PPP3CC [Wang]
- Phosphorylation at Ser357 by CDK1 [KEA, phosphoELM; PMID 10764745, 17570479]
- Phosphorylation at Ser468 by CDK1 [HPRD, PhosphoSite, phosphoELM]
- Binding partners, no direction known: AP2A1 [HPRD, NetPath; PMID 9723620]; CEP126 [HPRD, SPIKE; PMID 16169070, 17145710]; CLTC [BioGRID, HPRD; PMID 10692452]; CRMP1 [HPRD, SPIKE; PMID 16169070]; LAPTM5 [HPRD, SPIKE; PMID 15231748]; MED31 [HPRD, SPIKE; PMID 16169070]; PHGDH [HINT, IntAct; PMID 33961781, 35271311]; REPS2 [DOMINO, HINT, HPRD, IntAct, LMPID, Lit-BM-17, SPIKE; PMID 10557078, 9422736, 15809337, 10764745]; RNF11 [HPRD, SPIKE; PMID 15231748]; UBC [HINT, InnateDB; PMID 16497222, 19285159, 23314748, 28190767, 31699778]

Intercellular roles and location: adhesion, cell adhesion, intracellular, plasma membrane
NetPath pathways: Epidermal growth factor receptor (EGFR); Notch